# SIN3 complex

Organism: Homo sapiens
Source: CORUM
Cell line: HeLa cells; 293T cells
Purification: affinity chromatography technology; coimmunoprecipitation; far western blotting
Reference: PMID 9651585

The human SAP30 complex is active in deacetylating core histone octamers, but inactive in deacetylating nucleosomal histones due to the inability of the histone binding proteins RbAp46 and RbAp48 to gain access to nucleosomal histones.

Subunits (7):
- SIN3A (SIN3 transcription regulator family member A): Paired amphipathic helix protein Sin3a
- SAP30 (Sin3A associated protein 30): Histone deacetylase complex subunit SAP30
- SAP18 (Sin3A associated protein 18): Histone deacetylase complex subunit SAP18
- HDAC1 (histone deacetylase 1): Histone deacetylase 1
- RBBP4 (RB binding protein 4, chromatin remodeling factor): Histone-binding protein RBBP4
- HDAC2 (histone deacetylase 2): Histone deacetylase 2
- RBBP7 (RB binding protein 7, chromatin remodeling factor): Histone-binding protein RBBP7

Synonyms: Histone deacetylase complex
Functions: DNA topological change; protein acetylation; protein deacetylation; negative regulation of DNA-templated transcription; chromosome organization
